Organism: Vibrio vulnificus (strain CMCP6)

Sub-pathway: L-leucine from 3-methyl-2-oxobutanoate
Step 1 of 4: 2-isopropylmalate synthase, gene leuA (VV1_0654), UniProt Q8DEE1, EC 2.3.3.13
  3-methyl-2-oxobutanoate + acetyl-CoA + H2O = (2S)-2-isopropylmalate + CoA + H(+) [RHEA:21524]
  Cofactors: Mn(2+)
  Location: Cytoplasm
  Evidence for the pathway: by sequence model
Step 2 of 4: 3-isopropylmalate dehydratase large subunit, gene leuC (VV1_0656), UniProt Q8DED9, EC 4.2.1.33
  (2R,3S)-3-isopropylmalate = (2S)-2-isopropylmalate [RHEA:32287]
  Cofactors: [4Fe-4S] cluster
  Evidence for the pathway: by sequence model
Step 2 of 4: 3-isopropylmalate dehydratase small subunit, gene leuD (VV1_0657), UniProt Q8DED8, EC 4.2.1.33
  (2R,3S)-3-isopropylmalate = (2S)-2-isopropylmalate [RHEA:32287]
  Function: Catalyzes the isomerization between 2-isopropylmalate and 3-isopropylmalate, via the formation of 2-isopropylmaleate.
  Evidence for the pathway: by sequence model
Step 3 of 4: 3-isopropylmalate dehydrogenase, gene leuB (VV1_0655), UniProt Q8DEE0, EC 1.1.1.85
  (2R,3S)-3-isopropylmalate + NAD(+) = 4-methyl-2-oxopentanoate + CO2 + NADH [RHEA:32271]
  Cofactors: Mg(2+), Mn(2+)
  Location: Cytoplasm
  Evidence for the pathway: by sequence model

Pathway: L-leucine biosynthesis (amino-acid biosynthesis) in Vibrio vulnificus (strain CMCP6).
